Pathway figure: Immune response activation pathway
Paper: Noncoding RNAs: modulators and modulatable players during infection-induced stress response. Partha Chattopadhyay, et al. Brief Funct Genomics. 2021 Jan 25 :elaa026. PMC7929421, F3
Text mining of the figure suggests these Homo sapiens genes: MEG3, TLR2, MYD88, IRAK4, TRAF3, NOX4, TRAF6, TBK1, TAB3, TAB1, TAB2, IRF3, IRF7, NKILA

Caption: Immune response activation pathway. From top to bottom order, the panels show the pathogen invasion, TLR activation, mechanism of immune action and the outcomes, respectively. ncRNA regulations at different stages are highlighted. (MYD88- Myeloid Differentiation Primary Response 88, TRIF- Toll/Interleukin-1 Receptor) Domain-Containing Adaptor Protein, TRAM- Translocating Chain-Associated Membrane, IRAK- Interleukin-1 Receptor (IL-1R) Associated Kinase, TAB- TGF-β-Activated Kinase 1 and MAP3K7-Binding Protein, TAK (also known as MAP3K7, Mitogen-Activated Protein Kinase Kinase Kinase 7), MEK (also known as MAP2K, Mitogen-Activated Protein Kinase Kinase), NEMO- NF-κB Essential Modulator, ERK- Extracellular-signal-Regulated Kinase). The acronyms for rest of the genes are included in the manuscript.
